Organism: Saccharomyces cerevisiae S288C
EC: 3.4.13.-
General function: glutathione catabolic process
Specific function: Catalytic component of the GSH degradosomal complex involved in the degradation of glutathione (GSH) and other peptides containing a gamma-glu-X bond. Functions also in a DUG2-DUG3-independent manner as a dipeptidase with high specificity for Cys-Gly and no activity toward tri- or tetrapeptides.

Pathways:
Glutathione metabolism (PW002395); Glutathione metabolism (ec00480)

Reactions:
L-cysteinylglycine + water => Glycine + L-Cysteine

Metabolites:
Glycine; L-Cysteine; L-cysteinylglycine; water

Gene Ontology:
Function: cytoplasm; metallodipeptidase activity; omega peptidase activity; tripeptidase activity; glutathione catabolic process; metal ion binding

Protein: Cys-Gly metallodipeptidase DUG1 (DUG1, YFR044C, UniProt P43616); also called Deficient in utilization of glutathione protein 1, GSH degradosomal complex subunit DUG1